MNXR172360: meprin A

Reaction: Ser-Pro-Npa-Arg + 2ABz-Arg-Pro-Gly-Glu = 2ABz-Arg-Pro-Gly-Glu-Ser-Pro-Npa-Arg + H2O
Not balanced or not checked.
Compounds:
- Ser-Pro-Npa-Arg (MNXM1099798; sabiorkM:30305)
- 2ABz-Arg-Pro-Gly-Glu (MNXM1099840; sabiorkM:30348)
- 2ABz-Arg-Pro-Gly-Glu-Ser-Pro-Npa-Arg (MNXM1099841; sabiorkM:30349)
- H2O (WATER; mnx:WATER), H2O, charge 0, SMILES [H]O[H]
EC numbers: 3.4.24.18 (meprin A)

The same reaction in each source database:
- SABIO-RK 14502: H2O + 2ABz-Arg-Pro-Gly-Glu-Ser-Pro-Npa-Arg = Ser-Pro-Npa-Arg + 2ABz-Arg-Pro-Gly-Glu
